Relations of Homo sapiens CMP-2-trimethylaminoethylphosphonate in Recon X, through Pathway Commons
The pairs below are inferred automatically from reactions and complexes. Any citations are for those, not for the pair itself.

CMP-2-trimethylaminoethylphosphonate is produced from 2-trimethylaminoethylphosphonic acid; CTP(4-).